Pathway figure: Proposed biosynthesis pathway of major steroidal compounds in Paris species
Paper: UHPLC-Q-TOF/MS unveils metabolic diversity in Paris L. and highlights medicinal potential of five newly identified species. Kangmeng Sun, et al. Front Pharmacol. 2025;16(NA). PMC12325426, F6

Caption: Proposed biosynthesis pathway of major steroidal compounds in Paris species. Solid arrows represent elucidated biosynthetic steps, while dashed arrows indicate hypothetical and unresolved steps. The blue background area marks the precursor Cholesterol. Green and yellow backgrounds denote the biosynthetic branches leading to diosgenin-type and pennogenin-type saponins, respectively. Heatmaps below each compound reflect the average relative abundance across three groups (Group1, Group2, and Group3) according to the color scale shown
